MNXR203692: reaction in the MetaNetX namespace

Reaction: 2 reduced [adrenodoxin] + 2,22-dideoxyecdysone + O2 = 2 oxidized [adrenodoxin] + 22-deoxyecdysone + H2O
Not balanced or not checked.
Compounds:
- reduced [adrenodoxin] (MNXM1091352; rheaG:9998)
- 2,22-dideoxyecdysone (MNXM6852; chebi:80530), C27H44O4, charge 0, SMILES C[C@H](CCCC(C)(C)O)[C@H]1CC[C@@]2(O)C3=CC(=O)[C@@H]4C[C@@H](O)CC[C@]4(C)[C@H]3CC[C@]12C
- O2 (MNXM735438; chebi:15379), O2, charge 0, SMILES O=O
- oxidized [adrenodoxin] (MNXM1091353; rheaG:9999)
- 22-deoxyecdysone (MNXM1412374; chebi:232767), C27H44O5, charge 0, SMILES C[C@H](CCCC(C)(C)O)[C@H]1CC[C@@]2(O)C3=CC(=O)[C@@H]4C[C@@H](O)[C@@H](O)C[C@]4(C)[C@H]3CC[C@]12C
- H2O (WATER; mnx:WATER), H2O, charge 0, SMILES [H]O[H]

The same reaction in each source database:
- Rhea 83255: 2,22-dideoxyecdysone + 2 reduced [adrenodoxin] + O2 + 2 H(+) = 22-deoxyecdysone + 2 oxidized [adrenodoxin] + H2O
